4-(5-benzo(1,3)dioxol-5-yl-4-pyridin-2-yl-1H-imidazol-2-yl)benzamide (part 89 of 119)
Homo sapiens, Comparative Toxicogenomics Database, MeSH C459179

- [NOG protein co-treated with Phenylmercuric Acetate co-treated with dorsomorphin co-treated with 4-(5-benzo(1,3)dioxol-5-yl-4-pyridin-2-yl-1H-imidazol-2-yl)benzamide] results in decreased expression of PLLP mRNA (PMID 27188386)
- [NOG protein co-treated with Phenylmercuric Acetate co-treated with dorsomorphin co-treated with 4-(5-benzo(1,3)dioxol-5-yl-4-pyridin-2-yl-1H-imidazol-2-yl)benzamide] results in decreased expression of PLP1 mRNA (PMID 27188386)
- [NOG protein co-treated with Phenylmercuric Acetate co-treated with dorsomorphin co-treated with 4-(5-benzo(1,3)dioxol-5-yl-4-pyridin-2-yl-1H-imidazol-2-yl)benzamide] results in decreased expression of PLPPR4 mRNA (PMID 27188386)
- [NOG protein co-treated with Phenylmercuric Acetate co-treated with dorsomorphin co-treated with 4-(5-benzo(1,3)dioxol-5-yl-4-pyridin-2-yl-1H-imidazol-2-yl)benzamide] results in decreased expression of PLXNA4 mRNA (PMID 27188386)
- [NOG protein co-treated with Phenylmercuric Acetate co-treated with dorsomorphin co-treated with 4-(5-benzo(1,3)dioxol-5-yl-4-pyridin-2-yl-1H-imidazol-2-yl)benzamide] results in decreased expression of PLXNC1 mRNA (PMID 27188386)
- [NOG protein co-treated with Phenylmercuric Acetate co-treated with dorsomorphin co-treated with 4-(5-benzo(1,3)dioxol-5-yl-4-pyridin-2-yl-1H-imidazol-2-yl)benzamide] results in decreased expression of PMEL mRNA (PMID 27188386)
- [NOG protein co-treated with Phenylmercuric Acetate co-treated with dorsomorphin co-treated with 4-(5-benzo(1,3)dioxol-5-yl-4-pyridin-2-yl-1H-imidazol-2-yl)benzamide] results in decreased expression of PMEPA1 mRNA (PMID 27188386)
- [NOG protein co-treated with Phenylmercuric Acetate co-treated with dorsomorphin co-treated with 4-(5-benzo(1,3)dioxol-5-yl-4-pyridin-2-yl-1H-imidazol-2-yl)benzamide] results in decreased expression of PMVK mRNA (PMID 27188386)
- [NOG protein co-treated with Phenylmercuric Acetate co-treated with dorsomorphin co-treated with 4-(5-benzo(1,3)dioxol-5-yl-4-pyridin-2-yl-1H-imidazol-2-yl)benzamide] results in decreased expression of PNCK mRNA (PMID 27188386)
- [NOG protein co-treated with Phenylmercuric Acetate co-treated with dorsomorphin co-treated with 4-(5-benzo(1,3)dioxol-5-yl-4-pyridin-2-yl-1H-imidazol-2-yl)benzamide] results in decreased expression of PNISR mRNA (PMID 27188386)
- [NOG protein co-treated with Phenylmercuric Acetate co-treated with dorsomorphin co-treated with 4-(5-benzo(1,3)dioxol-5-yl-4-pyridin-2-yl-1H-imidazol-2-yl)benzamide] results in decreased expression of PNMA8A mRNA (PMID 27188386)
- [NOG protein co-treated with Phenylmercuric Acetate co-treated with dorsomorphin co-treated with 4-(5-benzo(1,3)dioxol-5-yl-4-pyridin-2-yl-1H-imidazol-2-yl)benzamide] results in decreased expression of PNPLA3 mRNA (PMID 27188386)
- [NOG protein co-treated with Phenylmercuric Acetate co-treated with dorsomorphin co-treated with 4-(5-benzo(1,3)dioxol-5-yl-4-pyridin-2-yl-1H-imidazol-2-yl)benzamide] results in decreased expression of PODXL2 mRNA (PMID 27188386)
- [NOG protein co-treated with Phenylmercuric Acetate co-treated with dorsomorphin co-treated with 4-(5-benzo(1,3)dioxol-5-yl-4-pyridin-2-yl-1H-imidazol-2-yl)benzamide] results in decreased expression of POLD3 mRNA (PMID 27188386)
- [NOG protein co-treated with Phenylmercuric Acetate co-treated with dorsomorphin co-treated with 4-(5-benzo(1,3)dioxol-5-yl-4-pyridin-2-yl-1H-imidazol-2-yl)benzamide] results in decreased expression of POLI mRNA (PMID 27188386)
- [NOG protein co-treated with Phenylmercuric Acetate co-treated with dorsomorphin co-treated with 4-(5-benzo(1,3)dioxol-5-yl-4-pyridin-2-yl-1H-imidazol-2-yl)benzamide] results in decreased expression of POLR1HASP mRNA (PMID 27188386)
- [NOG protein co-treated with Phenylmercuric Acetate co-treated with dorsomorphin co-treated with 4-(5-benzo(1,3)dioxol-5-yl-4-pyridin-2-yl-1H-imidazol-2-yl)benzamide] results in decreased expression of PON1 mRNA (PMID 27188386)
- [NOG protein co-treated with Phenylmercuric Acetate co-treated with dorsomorphin co-treated with 4-(5-benzo(1,3)dioxol-5-yl-4-pyridin-2-yl-1H-imidazol-2-yl)benzamide] results in decreased expression of POU2F3 mRNA (PMID 27188386)
- [NOG protein co-treated with Phenylmercuric Acetate co-treated with dorsomorphin co-treated with 4-(5-benzo(1,3)dioxol-5-yl-4-pyridin-2-yl-1H-imidazol-2-yl)benzamide] results in decreased expression of POU3F1 mRNA (PMID 27188386)
- [NOG protein co-treated with Phenylmercuric Acetate co-treated with dorsomorphin co-treated with 4-(5-benzo(1,3)dioxol-5-yl-4-pyridin-2-yl-1H-imidazol-2-yl)benzamide] results in decreased expression of POU5F1B mRNA (PMID 27188386)
- [NOG protein co-treated with Phenylmercuric Acetate co-treated with dorsomorphin co-treated with 4-(5-benzo(1,3)dioxol-5-yl-4-pyridin-2-yl-1H-imidazol-2-yl)benzamide] results in decreased expression of POU5F1P3 mRNA (PMID 27188386)
- [NOG protein co-treated with Phenylmercuric Acetate co-treated with dorsomorphin co-treated with 4-(5-benzo(1,3)dioxol-5-yl-4-pyridin-2-yl-1H-imidazol-2-yl)benzamide] results in decreased expression of PPFIA3 mRNA (PMID 27188386)
- [NOG protein co-treated with Phenylmercuric Acetate co-treated with dorsomorphin co-treated with 4-(5-benzo(1,3)dioxol-5-yl-4-pyridin-2-yl-1H-imidazol-2-yl)benzamide] results in decreased expression of PPFIA4 mRNA (PMID 27188386)
- [NOG protein co-treated with Phenylmercuric Acetate co-treated with dorsomorphin co-treated with 4-(5-benzo(1,3)dioxol-5-yl-4-pyridin-2-yl-1H-imidazol-2-yl)benzamide] results in decreased expression of PPIG mRNA (PMID 27188386)
- [NOG protein co-treated with Phenylmercuric Acetate co-treated with dorsomorphin co-treated with 4-(5-benzo(1,3)dioxol-5-yl-4-pyridin-2-yl-1H-imidazol-2-yl)benzamide] results in decreased expression of PPM1A mRNA (PMID 27188386)
- [NOG protein co-treated with Phenylmercuric Acetate co-treated with dorsomorphin co-treated with 4-(5-benzo(1,3)dioxol-5-yl-4-pyridin-2-yl-1H-imidazol-2-yl)benzamide] results in decreased expression of PPM1N mRNA (PMID 27188386)
- [NOG protein co-treated with Phenylmercuric Acetate co-treated with dorsomorphin co-treated with 4-(5-benzo(1,3)dioxol-5-yl-4-pyridin-2-yl-1H-imidazol-2-yl)benzamide] results in decreased expression of PPOX mRNA (PMID 27188386)
- [NOG protein co-treated with Phenylmercuric Acetate co-treated with dorsomorphin co-treated with 4-(5-benzo(1,3)dioxol-5-yl-4-pyridin-2-yl-1H-imidazol-2-yl)benzamide] results in decreased expression of PPP1R16A mRNA (PMID 27188386)
- [NOG protein co-treated with Phenylmercuric Acetate co-treated with dorsomorphin co-treated with 4-(5-benzo(1,3)dioxol-5-yl-4-pyridin-2-yl-1H-imidazol-2-yl)benzamide] results in decreased expression of PPP1R1A mRNA (PMID 27188386)
- [NOG protein co-treated with Phenylmercuric Acetate co-treated with dorsomorphin co-treated with 4-(5-benzo(1,3)dioxol-5-yl-4-pyridin-2-yl-1H-imidazol-2-yl)benzamide] results in decreased expression of PPP1R26 mRNA (PMID 27188386)
- [NOG protein co-treated with Phenylmercuric Acetate co-treated with dorsomorphin co-treated with 4-(5-benzo(1,3)dioxol-5-yl-4-pyridin-2-yl-1H-imidazol-2-yl)benzamide] results in decreased expression of PPP1R3C mRNA (PMID 27188386)
- [NOG protein co-treated with Phenylmercuric Acetate co-treated with dorsomorphin co-treated with 4-(5-benzo(1,3)dioxol-5-yl-4-pyridin-2-yl-1H-imidazol-2-yl)benzamide] results in decreased expression of PPP1R3E mRNA (PMID 27188386)
- [NOG protein co-treated with Phenylmercuric Acetate co-treated with dorsomorphin co-treated with 4-(5-benzo(1,3)dioxol-5-yl-4-pyridin-2-yl-1H-imidazol-2-yl)benzamide] results in decreased expression of PPP1R9A mRNA (PMID 27188386)
- [NOG protein co-treated with Phenylmercuric Acetate co-treated with dorsomorphin co-treated with 4-(5-benzo(1,3)dioxol-5-yl-4-pyridin-2-yl-1H-imidazol-2-yl)benzamide] results in decreased expression of PPP2CA mRNA (PMID 27188386)
- [NOG protein co-treated with Phenylmercuric Acetate co-treated with dorsomorphin co-treated with 4-(5-benzo(1,3)dioxol-5-yl-4-pyridin-2-yl-1H-imidazol-2-yl)benzamide] results in decreased expression of PPP2R2B mRNA (PMID 27188386)
- [NOG protein co-treated with Phenylmercuric Acetate co-treated with dorsomorphin co-treated with 4-(5-benzo(1,3)dioxol-5-yl-4-pyridin-2-yl-1H-imidazol-2-yl)benzamide] results in decreased expression of PPP2R5E mRNA (PMID 27188386)
- [NOG protein co-treated with Phenylmercuric Acetate co-treated with dorsomorphin co-treated with 4-(5-benzo(1,3)dioxol-5-yl-4-pyridin-2-yl-1H-imidazol-2-yl)benzamide] results in decreased expression of PPP4R2 mRNA (PMID 27188386)
- [NOG protein co-treated with Phenylmercuric Acetate co-treated with dorsomorphin co-treated with 4-(5-benzo(1,3)dioxol-5-yl-4-pyridin-2-yl-1H-imidazol-2-yl)benzamide] results in decreased expression of PPP4R3B mRNA (PMID 27188386)
- [NOG protein co-treated with Phenylmercuric Acetate co-treated with dorsomorphin co-treated with 4-(5-benzo(1,3)dioxol-5-yl-4-pyridin-2-yl-1H-imidazol-2-yl)benzamide] results in decreased expression of PRDM14 mRNA (PMID 27188386)
- [NOG protein co-treated with Phenylmercuric Acetate co-treated with dorsomorphin co-treated with 4-(5-benzo(1,3)dioxol-5-yl-4-pyridin-2-yl-1H-imidazol-2-yl)benzamide] results in decreased expression of PRDM16 mRNA (PMID 27188386)
- [NOG protein co-treated with Phenylmercuric Acetate co-treated with dorsomorphin co-treated with 4-(5-benzo(1,3)dioxol-5-yl-4-pyridin-2-yl-1H-imidazol-2-yl)benzamide] results in decreased expression of PREP mRNA (PMID 27188386)
- [NOG protein co-treated with Phenylmercuric Acetate co-treated with dorsomorphin co-treated with 4-(5-benzo(1,3)dioxol-5-yl-4-pyridin-2-yl-1H-imidazol-2-yl)benzamide] results in decreased expression of PREX2 mRNA (PMID 27188386)
- [NOG protein co-treated with Phenylmercuric Acetate co-treated with dorsomorphin co-treated with 4-(5-benzo(1,3)dioxol-5-yl-4-pyridin-2-yl-1H-imidazol-2-yl)benzamide] results in decreased expression of PRIM2 mRNA (PMID 27188386)
- [NOG protein co-treated with Phenylmercuric Acetate co-treated with dorsomorphin co-treated with 4-(5-benzo(1,3)dioxol-5-yl-4-pyridin-2-yl-1H-imidazol-2-yl)benzamide] results in decreased expression of PRIMA1 mRNA (PMID 27188386)
- [NOG protein co-treated with Phenylmercuric Acetate co-treated with dorsomorphin co-treated with 4-(5-benzo(1,3)dioxol-5-yl-4-pyridin-2-yl-1H-imidazol-2-yl)benzamide] results in decreased expression of PRKAA2 mRNA (PMID 27188386)
- [NOG protein co-treated with Phenylmercuric Acetate co-treated with dorsomorphin co-treated with 4-(5-benzo(1,3)dioxol-5-yl-4-pyridin-2-yl-1H-imidazol-2-yl)benzamide] results in decreased expression of PRKACB mRNA (PMID 27188386)
- [NOG protein co-treated with Phenylmercuric Acetate co-treated with dorsomorphin co-treated with 4-(5-benzo(1,3)dioxol-5-yl-4-pyridin-2-yl-1H-imidazol-2-yl)benzamide] results in decreased expression of PRKAG2-AS1 mRNA (PMID 27188386)
- [NOG protein co-treated with Phenylmercuric Acetate co-treated with dorsomorphin co-treated with 4-(5-benzo(1,3)dioxol-5-yl-4-pyridin-2-yl-1H-imidazol-2-yl)benzamide] results in decreased expression of PRKCB mRNA (PMID 27188386)
- [NOG protein co-treated with Phenylmercuric Acetate co-treated with dorsomorphin co-treated with 4-(5-benzo(1,3)dioxol-5-yl-4-pyridin-2-yl-1H-imidazol-2-yl)benzamide] results in decreased expression of PRKG1 mRNA (PMID 27188386)
- [NOG protein co-treated with Phenylmercuric Acetate co-treated with dorsomorphin co-treated with 4-(5-benzo(1,3)dioxol-5-yl-4-pyridin-2-yl-1H-imidazol-2-yl)benzamide] results in decreased expression of PRMT8 mRNA (PMID 27188386)
- [NOG protein co-treated with Phenylmercuric Acetate co-treated with dorsomorphin co-treated with 4-(5-benzo(1,3)dioxol-5-yl-4-pyridin-2-yl-1H-imidazol-2-yl)benzamide] results in decreased expression of PROK2 mRNA (PMID 27188386)
- [NOG protein co-treated with Phenylmercuric Acetate co-treated with dorsomorphin co-treated with 4-(5-benzo(1,3)dioxol-5-yl-4-pyridin-2-yl-1H-imidazol-2-yl)benzamide] results in decreased expression of PRORSD1P mRNA (PMID 27188386)
- [NOG protein co-treated with Phenylmercuric Acetate co-treated with dorsomorphin co-treated with 4-(5-benzo(1,3)dioxol-5-yl-4-pyridin-2-yl-1H-imidazol-2-yl)benzamide] results in decreased expression of PRPS1 mRNA (PMID 27188386)
- [NOG protein co-treated with Phenylmercuric Acetate co-treated with dorsomorphin co-treated with 4-(5-benzo(1,3)dioxol-5-yl-4-pyridin-2-yl-1H-imidazol-2-yl)benzamide] results in decreased expression of PRPS2 mRNA (PMID 27188386)
- [NOG protein co-treated with Phenylmercuric Acetate co-treated with dorsomorphin co-treated with 4-(5-benzo(1,3)dioxol-5-yl-4-pyridin-2-yl-1H-imidazol-2-yl)benzamide] results in decreased expression of PRR14L mRNA (PMID 27188386)
- [NOG protein co-treated with Phenylmercuric Acetate co-treated with dorsomorphin co-treated with 4-(5-benzo(1,3)dioxol-5-yl-4-pyridin-2-yl-1H-imidazol-2-yl)benzamide] results in decreased expression of PRRT2 mRNA (PMID 27188386)
- [NOG protein co-treated with Phenylmercuric Acetate co-treated with dorsomorphin co-treated with 4-(5-benzo(1,3)dioxol-5-yl-4-pyridin-2-yl-1H-imidazol-2-yl)benzamide] results in decreased expression of PRRX1 mRNA (PMID 27188386)
- [NOG protein co-treated with Phenylmercuric Acetate co-treated with dorsomorphin co-treated with 4-(5-benzo(1,3)dioxol-5-yl-4-pyridin-2-yl-1H-imidazol-2-yl)benzamide] results in decreased expression of PRSS23 mRNA (PMID 27188386)
- [NOG protein co-treated with Phenylmercuric Acetate co-treated with dorsomorphin co-treated with 4-(5-benzo(1,3)dioxol-5-yl-4-pyridin-2-yl-1H-imidazol-2-yl)benzamide] results in decreased expression of PRUNE2 mRNA (PMID 27188386)
- [NOG protein co-treated with Phenylmercuric Acetate co-treated with dorsomorphin co-treated with 4-(5-benzo(1,3)dioxol-5-yl-4-pyridin-2-yl-1H-imidazol-2-yl)benzamide] results in decreased expression of PSD3 mRNA (PMID 27188386)
- [NOG protein co-treated with Phenylmercuric Acetate co-treated with dorsomorphin co-treated with 4-(5-benzo(1,3)dioxol-5-yl-4-pyridin-2-yl-1H-imidazol-2-yl)benzamide] results in decreased expression of PSIP1 mRNA (PMID 27188386)
- [NOG protein co-treated with Phenylmercuric Acetate co-treated with dorsomorphin co-treated with 4-(5-benzo(1,3)dioxol-5-yl-4-pyridin-2-yl-1H-imidazol-2-yl)benzamide] results in decreased expression of PSMB8 mRNA (PMID 27188386)
- [NOG protein co-treated with Phenylmercuric Acetate co-treated with dorsomorphin co-treated with 4-(5-benzo(1,3)dioxol-5-yl-4-pyridin-2-yl-1H-imidazol-2-yl)benzamide] results in decreased expression of PSMB9 mRNA (PMID 27188386)
- [NOG protein co-treated with Phenylmercuric Acetate co-treated with dorsomorphin co-treated with 4-(5-benzo(1,3)dioxol-5-yl-4-pyridin-2-yl-1H-imidazol-2-yl)benzamide] results in decreased expression of PTBP2 mRNA (PMID 27188386)
- [NOG protein co-treated with Phenylmercuric Acetate co-treated with dorsomorphin co-treated with 4-(5-benzo(1,3)dioxol-5-yl-4-pyridin-2-yl-1H-imidazol-2-yl)benzamide] results in decreased expression of PTCH1 mRNA (PMID 27188386)
- [NOG protein co-treated with Phenylmercuric Acetate co-treated with dorsomorphin co-treated with 4-(5-benzo(1,3)dioxol-5-yl-4-pyridin-2-yl-1H-imidazol-2-yl)benzamide] results in decreased expression of PTGIS mRNA (PMID 27188386)
- [NOG protein co-treated with Phenylmercuric Acetate co-treated with dorsomorphin co-treated with 4-(5-benzo(1,3)dioxol-5-yl-4-pyridin-2-yl-1H-imidazol-2-yl)benzamide] results in decreased expression of PTGS1 mRNA (PMID 27188386)
- [NOG protein co-treated with Phenylmercuric Acetate co-treated with dorsomorphin co-treated with 4-(5-benzo(1,3)dioxol-5-yl-4-pyridin-2-yl-1H-imidazol-2-yl)benzamide] results in decreased expression of PTK2 mRNA (PMID 27188386)
- [NOG protein co-treated with Phenylmercuric Acetate co-treated with dorsomorphin co-treated with 4-(5-benzo(1,3)dioxol-5-yl-4-pyridin-2-yl-1H-imidazol-2-yl)benzamide] results in decreased expression of PTN mRNA (PMID 27188386)
- [NOG protein co-treated with Phenylmercuric Acetate co-treated with dorsomorphin co-treated with 4-(5-benzo(1,3)dioxol-5-yl-4-pyridin-2-yl-1H-imidazol-2-yl)benzamide] results in decreased expression of PTP4A3 mRNA (PMID 27188386)
- [NOG protein co-treated with Phenylmercuric Acetate co-treated with dorsomorphin co-treated with 4-(5-benzo(1,3)dioxol-5-yl-4-pyridin-2-yl-1H-imidazol-2-yl)benzamide] results in decreased expression of PTPDC1 mRNA (PMID 27188386)
- [NOG protein co-treated with Phenylmercuric Acetate co-treated with dorsomorphin co-treated with 4-(5-benzo(1,3)dioxol-5-yl-4-pyridin-2-yl-1H-imidazol-2-yl)benzamide] results in decreased expression of PTPN5 mRNA (PMID 27188386)
- [NOG protein co-treated with Phenylmercuric Acetate co-treated with dorsomorphin co-treated with 4-(5-benzo(1,3)dioxol-5-yl-4-pyridin-2-yl-1H-imidazol-2-yl)benzamide] results in decreased expression of PTPRN2 mRNA (PMID 27188386)
- [NOG protein co-treated with Phenylmercuric Acetate co-treated with dorsomorphin co-treated with 4-(5-benzo(1,3)dioxol-5-yl-4-pyridin-2-yl-1H-imidazol-2-yl)benzamide] results in decreased expression of PTPRO mRNA (PMID 27188386)
- [NOG protein co-treated with Phenylmercuric Acetate co-treated with dorsomorphin co-treated with 4-(5-benzo(1,3)dioxol-5-yl-4-pyridin-2-yl-1H-imidazol-2-yl)benzamide] results in decreased expression of PTPRS mRNA (PMID 27188386)
- [NOG protein co-treated with Phenylmercuric Acetate co-treated with dorsomorphin co-treated with 4-(5-benzo(1,3)dioxol-5-yl-4-pyridin-2-yl-1H-imidazol-2-yl)benzamide] results in decreased expression of PTPRZ1 mRNA (PMID 27188386)
- [NOG protein co-treated with Phenylmercuric Acetate co-treated with dorsomorphin co-treated with 4-(5-benzo(1,3)dioxol-5-yl-4-pyridin-2-yl-1H-imidazol-2-yl)benzamide] results in decreased expression of PTTG1 mRNA (PMID 27188386)
- [NOG protein co-treated with Phenylmercuric Acetate co-treated with dorsomorphin co-treated with 4-(5-benzo(1,3)dioxol-5-yl-4-pyridin-2-yl-1H-imidazol-2-yl)benzamide] results in decreased expression of PTX3 mRNA (PMID 27188386)
- [NOG protein co-treated with Phenylmercuric Acetate co-treated with dorsomorphin co-treated with 4-(5-benzo(1,3)dioxol-5-yl-4-pyridin-2-yl-1H-imidazol-2-yl)benzamide] results in decreased expression of PURB mRNA (PMID 27188386)
- [NOG protein co-treated with Phenylmercuric Acetate co-treated with dorsomorphin co-treated with 4-(5-benzo(1,3)dioxol-5-yl-4-pyridin-2-yl-1H-imidazol-2-yl)benzamide] results in decreased expression of PURG mRNA (PMID 27188386)
- [NOG protein co-treated with Phenylmercuric Acetate co-treated with dorsomorphin co-treated with 4-(5-benzo(1,3)dioxol-5-yl-4-pyridin-2-yl-1H-imidazol-2-yl)benzamide] results in decreased expression of PVALB mRNA (PMID 27188386)
- [NOG protein co-treated with Phenylmercuric Acetate co-treated with dorsomorphin co-treated with 4-(5-benzo(1,3)dioxol-5-yl-4-pyridin-2-yl-1H-imidazol-2-yl)benzamide] results in decreased expression of PWAR5 mRNA (PMID 27188386)
- [NOG protein co-treated with Phenylmercuric Acetate co-treated with dorsomorphin co-treated with 4-(5-benzo(1,3)dioxol-5-yl-4-pyridin-2-yl-1H-imidazol-2-yl)benzamide] results in decreased expression of PWWP2A mRNA (PMID 27188386)
- [NOG protein co-treated with Phenylmercuric Acetate co-treated with dorsomorphin co-treated with 4-(5-benzo(1,3)dioxol-5-yl-4-pyridin-2-yl-1H-imidazol-2-yl)benzamide] results in decreased expression of PXMP4 mRNA (PMID 27188386)
- [NOG protein co-treated with Phenylmercuric Acetate co-treated with dorsomorphin co-treated with 4-(5-benzo(1,3)dioxol-5-yl-4-pyridin-2-yl-1H-imidazol-2-yl)benzamide] results in decreased expression of PXYLP1 mRNA (PMID 27188386)
- [NOG protein co-treated with Phenylmercuric Acetate co-treated with dorsomorphin co-treated with 4-(5-benzo(1,3)dioxol-5-yl-4-pyridin-2-yl-1H-imidazol-2-yl)benzamide] results in decreased expression of PYGO1 mRNA (PMID 27188386)
- [NOG protein co-treated with Phenylmercuric Acetate co-treated with dorsomorphin co-treated with 4-(5-benzo(1,3)dioxol-5-yl-4-pyridin-2-yl-1H-imidazol-2-yl)benzamide] results in decreased expression of RAB33A mRNA (PMID 27188386)
- [NOG protein co-treated with Phenylmercuric Acetate co-treated with dorsomorphin co-treated with 4-(5-benzo(1,3)dioxol-5-yl-4-pyridin-2-yl-1H-imidazol-2-yl)benzamide] results in decreased expression of RAB3C mRNA (PMID 27188386)
- [NOG protein co-treated with Phenylmercuric Acetate co-treated with dorsomorphin co-treated with 4-(5-benzo(1,3)dioxol-5-yl-4-pyridin-2-yl-1H-imidazol-2-yl)benzamide] results in decreased expression of RAB3IP mRNA (PMID 27188386)
- [NOG protein co-treated with Phenylmercuric Acetate co-treated with dorsomorphin co-treated with 4-(5-benzo(1,3)dioxol-5-yl-4-pyridin-2-yl-1H-imidazol-2-yl)benzamide] results in decreased expression of RAB6B mRNA (PMID 27188386)
- [NOG protein co-treated with Phenylmercuric Acetate co-treated with dorsomorphin co-treated with 4-(5-benzo(1,3)dioxol-5-yl-4-pyridin-2-yl-1H-imidazol-2-yl)benzamide] results in decreased expression of RAB8B mRNA (PMID 27188386)
- [NOG protein co-treated with Phenylmercuric Acetate co-treated with dorsomorphin co-treated with 4-(5-benzo(1,3)dioxol-5-yl-4-pyridin-2-yl-1H-imidazol-2-yl)benzamide] results in decreased expression of RACK1 mRNA (PMID 27188386)
- [NOG protein co-treated with Phenylmercuric Acetate co-treated with dorsomorphin co-treated with 4-(5-benzo(1,3)dioxol-5-yl-4-pyridin-2-yl-1H-imidazol-2-yl)benzamide] results in decreased expression of RAD1 mRNA (PMID 27188386)
- [NOG protein co-treated with Phenylmercuric Acetate co-treated with dorsomorphin co-treated with 4-(5-benzo(1,3)dioxol-5-yl-4-pyridin-2-yl-1H-imidazol-2-yl)benzamide] results in decreased expression of RAD54B mRNA (PMID 27188386)
- [NOG protein co-treated with Phenylmercuric Acetate co-treated with dorsomorphin co-treated with 4-(5-benzo(1,3)dioxol-5-yl-4-pyridin-2-yl-1H-imidazol-2-yl)benzamide] results in decreased expression of RAI2 mRNA (PMID 27188386)
- [NOG protein co-treated with Phenylmercuric Acetate co-treated with dorsomorphin co-treated with 4-(5-benzo(1,3)dioxol-5-yl-4-pyridin-2-yl-1H-imidazol-2-yl)benzamide] results in decreased expression of RALGPS1 mRNA (PMID 27188386)
- [NOG protein co-treated with Phenylmercuric Acetate co-treated with dorsomorphin co-treated with 4-(5-benzo(1,3)dioxol-5-yl-4-pyridin-2-yl-1H-imidazol-2-yl)benzamide] results in decreased expression of RAP1GDS1 mRNA (PMID 27188386)
- [NOG protein co-treated with Phenylmercuric Acetate co-treated with dorsomorphin co-treated with 4-(5-benzo(1,3)dioxol-5-yl-4-pyridin-2-yl-1H-imidazol-2-yl)benzamide] results in decreased expression of RASA2 mRNA (PMID 27188386)
- [NOG protein co-treated with Phenylmercuric Acetate co-treated with dorsomorphin co-treated with 4-(5-benzo(1,3)dioxol-5-yl-4-pyridin-2-yl-1H-imidazol-2-yl)benzamide] results in decreased expression of RASGEF1A mRNA (PMID 27188386)
- [NOG protein co-treated with Phenylmercuric Acetate co-treated with dorsomorphin co-treated with 4-(5-benzo(1,3)dioxol-5-yl-4-pyridin-2-yl-1H-imidazol-2-yl)benzamide] results in decreased expression of RASGEF1C mRNA (PMID 27188386)
- [NOG protein co-treated with Phenylmercuric Acetate co-treated with dorsomorphin co-treated with 4-(5-benzo(1,3)dioxol-5-yl-4-pyridin-2-yl-1H-imidazol-2-yl)benzamide] results in decreased expression of RASGRP1 mRNA (PMID 27188386)
- [NOG protein co-treated with Phenylmercuric Acetate co-treated with dorsomorphin co-treated with 4-(5-benzo(1,3)dioxol-5-yl-4-pyridin-2-yl-1H-imidazol-2-yl)benzamide] results in decreased expression of RASSF10 mRNA (PMID 27188386)
- [NOG protein co-treated with Phenylmercuric Acetate co-treated with dorsomorphin co-treated with 4-(5-benzo(1,3)dioxol-5-yl-4-pyridin-2-yl-1H-imidazol-2-yl)benzamide] results in decreased expression of RAX mRNA (PMID 27188386)
- [NOG protein co-treated with Phenylmercuric Acetate co-treated with dorsomorphin co-treated with 4-(5-benzo(1,3)dioxol-5-yl-4-pyridin-2-yl-1H-imidazol-2-yl)benzamide] results in decreased expression of RBAK mRNA (PMID 27188386)
- [NOG protein co-treated with Phenylmercuric Acetate co-treated with dorsomorphin co-treated with 4-(5-benzo(1,3)dioxol-5-yl-4-pyridin-2-yl-1H-imidazol-2-yl)benzamide] results in decreased expression of RBFOX3 mRNA (PMID 27188386)
- [NOG protein co-treated with Phenylmercuric Acetate co-treated with dorsomorphin co-treated with 4-(5-benzo(1,3)dioxol-5-yl-4-pyridin-2-yl-1H-imidazol-2-yl)benzamide] results in decreased expression of RBM12B mRNA (PMID 27188386)
- [NOG protein co-treated with Phenylmercuric Acetate co-treated with dorsomorphin co-treated with 4-(5-benzo(1,3)dioxol-5-yl-4-pyridin-2-yl-1H-imidazol-2-yl)benzamide] results in decreased expression of RBM12 mRNA (PMID 27188386)
- [NOG protein co-treated with Phenylmercuric Acetate co-treated with dorsomorphin co-treated with 4-(5-benzo(1,3)dioxol-5-yl-4-pyridin-2-yl-1H-imidazol-2-yl)benzamide] results in decreased expression of RBM24 mRNA (PMID 27188386)
- [NOG protein co-treated with Phenylmercuric Acetate co-treated with dorsomorphin co-treated with 4-(5-benzo(1,3)dioxol-5-yl-4-pyridin-2-yl-1H-imidazol-2-yl)benzamide] results in decreased expression of RBMX mRNA (PMID 27188386)
- [NOG protein co-treated with Phenylmercuric Acetate co-treated with dorsomorphin co-treated with 4-(5-benzo(1,3)dioxol-5-yl-4-pyridin-2-yl-1H-imidazol-2-yl)benzamide] results in decreased expression of RBP7 mRNA (PMID 27188386)
- [NOG protein co-treated with Phenylmercuric Acetate co-treated with dorsomorphin co-treated with 4-(5-benzo(1,3)dioxol-5-yl-4-pyridin-2-yl-1H-imidazol-2-yl)benzamide] results in decreased expression of RCBTB2 mRNA (PMID 27188386)
- [NOG protein co-treated with Phenylmercuric Acetate co-treated with dorsomorphin co-treated with 4-(5-benzo(1,3)dioxol-5-yl-4-pyridin-2-yl-1H-imidazol-2-yl)benzamide] results in decreased expression of RCOR2 mRNA (PMID 27188386)
- [NOG protein co-treated with Phenylmercuric Acetate co-treated with dorsomorphin co-treated with 4-(5-benzo(1,3)dioxol-5-yl-4-pyridin-2-yl-1H-imidazol-2-yl)benzamide] results in decreased expression of RDM1 mRNA (PMID 27188386)
- [NOG protein co-treated with Phenylmercuric Acetate co-treated with dorsomorphin co-treated with 4-(5-benzo(1,3)dioxol-5-yl-4-pyridin-2-yl-1H-imidazol-2-yl)benzamide] results in decreased expression of RECK mRNA (PMID 27188386)
- [NOG protein co-treated with Phenylmercuric Acetate co-treated with dorsomorphin co-treated with 4-(5-benzo(1,3)dioxol-5-yl-4-pyridin-2-yl-1H-imidazol-2-yl)benzamide] results in decreased expression of REEP6 mRNA (PMID 27188386)
- [NOG protein co-treated with Phenylmercuric Acetate co-treated with dorsomorphin co-treated with 4-(5-benzo(1,3)dioxol-5-yl-4-pyridin-2-yl-1H-imidazol-2-yl)benzamide] results in decreased expression of REPS2 mRNA (PMID 27188386)
- [NOG protein co-treated with Phenylmercuric Acetate co-treated with dorsomorphin co-treated with 4-(5-benzo(1,3)dioxol-5-yl-4-pyridin-2-yl-1H-imidazol-2-yl)benzamide] results in decreased expression of RET mRNA (PMID 27188386)
- [NOG protein co-treated with Phenylmercuric Acetate co-treated with dorsomorphin co-treated with 4-(5-benzo(1,3)dioxol-5-yl-4-pyridin-2-yl-1H-imidazol-2-yl)benzamide] results in decreased expression of RFLNA mRNA (PMID 27188386)
- [NOG protein co-treated with Phenylmercuric Acetate co-treated with dorsomorphin co-treated with 4-(5-benzo(1,3)dioxol-5-yl-4-pyridin-2-yl-1H-imidazol-2-yl)benzamide] results in decreased expression of RFLNB mRNA (PMID 27188386)
- [NOG protein co-treated with Phenylmercuric Acetate co-treated with dorsomorphin co-treated with 4-(5-benzo(1,3)dioxol-5-yl-4-pyridin-2-yl-1H-imidazol-2-yl)benzamide] results in decreased expression of RFX2 mRNA (PMID 27188386)
- [NOG protein co-treated with Phenylmercuric Acetate co-treated with dorsomorphin co-treated with 4-(5-benzo(1,3)dioxol-5-yl-4-pyridin-2-yl-1H-imidazol-2-yl)benzamide] results in decreased expression of RGMA mRNA (PMID 27188386)
- [NOG protein co-treated with Phenylmercuric Acetate co-treated with dorsomorphin co-treated with 4-(5-benzo(1,3)dioxol-5-yl-4-pyridin-2-yl-1H-imidazol-2-yl)benzamide] results in decreased expression of RGMB mRNA (PMID 27188386)
- [NOG protein co-treated with Phenylmercuric Acetate co-treated with dorsomorphin co-treated with 4-(5-benzo(1,3)dioxol-5-yl-4-pyridin-2-yl-1H-imidazol-2-yl)benzamide] results in decreased expression of RGN mRNA (PMID 27188386)
- [NOG protein co-treated with Phenylmercuric Acetate co-treated with dorsomorphin co-treated with 4-(5-benzo(1,3)dioxol-5-yl-4-pyridin-2-yl-1H-imidazol-2-yl)benzamide] results in decreased expression of RGS17 mRNA (PMID 27188386)
- [NOG protein co-treated with Phenylmercuric Acetate co-treated with dorsomorphin co-treated with 4-(5-benzo(1,3)dioxol-5-yl-4-pyridin-2-yl-1H-imidazol-2-yl)benzamide] results in decreased expression of RHBDL3 mRNA (PMID 27188386)
- [NOG protein co-treated with Phenylmercuric Acetate co-treated with dorsomorphin co-treated with 4-(5-benzo(1,3)dioxol-5-yl-4-pyridin-2-yl-1H-imidazol-2-yl)benzamide] results in decreased expression of RHEBL1 mRNA (PMID 27188386)
- [NOG protein co-treated with Phenylmercuric Acetate co-treated with dorsomorphin co-treated with 4-(5-benzo(1,3)dioxol-5-yl-4-pyridin-2-yl-1H-imidazol-2-yl)benzamide] results in decreased expression of RHNO1 mRNA (PMID 27188386)
- [NOG protein co-treated with Phenylmercuric Acetate co-treated with dorsomorphin co-treated with 4-(5-benzo(1,3)dioxol-5-yl-4-pyridin-2-yl-1H-imidazol-2-yl)benzamide] results in decreased expression of RHOH mRNA (PMID 27188386)
- [NOG protein co-treated with Phenylmercuric Acetate co-treated with dorsomorphin co-treated with 4-(5-benzo(1,3)dioxol-5-yl-4-pyridin-2-yl-1H-imidazol-2-yl)benzamide] results in decreased expression of RHOU mRNA (PMID 27188386)
